Pathway figure: PARP inhibitors cause DNA DSB (double strand break) by via inhibition of PARP enzyme activity and PARP trapping
Paper: Understanding Resistance Mechanisms and Expanding the Therapeutic Utility of PARP Inhibitors. Joline S. J. Lim, et al. Cancers (Basel). 2017 Aug;9(8):109. PMC5575612, F1
Text mining of the figure suggests these Homo sapiens genes: PARP9, PARP2, TIPARP, PARP3, PARP15, BRCA2, BRCA1, PARP14, PARP1, PARP4, PARP16, TNKS2, PARP10, TNKS, ATR, PARP8, PARP6, PARP11, PARP12

Caption: PARP inhibitors cause DNA DSB (double strand break) by via inhibition of PARP enzyme activity and PARP trapping. In HR (homologous recombination) competent tumors, tumor cells with intact homologous recombination repair will be able to survive. However, in BRCA1/2 mutant and other HR deficient cancers that are reliant on base-excision repair based on the PARP pathway, blockade of this pathway by PARP inhibition leads to synthetic lethality and cell death. Multiple resistance mechanisms against PARP inhibitors have been elucidated, including somatic mutations in p53BP1 (a); upregulation of drug efflux transporters such as PgP (b); and somatic mutations in BRCA gene leading to restoration of the open reading frame and thus BRCA function (c). Strategies to overcome resistance include intermittent dosing, combination strategies and drug modification to reduce drug efflux. Various combination strategies are currently underway to further exploit the role of PARP inhibitors, including combination with chemotherapy (i); radiation therapy (ii); targeted agents (iii) and immunotherapy (iv).
